Organism: Drosophila melanogaster

Components:
1. AP-2mu (UniProt O62530)
2. AP-2alpha (AP-2 complex subunit alpha, UniProt P91926)
3. AP-1-2beta (UniProt Q24253)
4. AP-2sigma (UniProt Q9VDC3)

Comment: PSI-XML 2.5 interaction id 6058
Evidence: biological system reconstruction evidence based on inference from background scientific knowledge used in manual assertion (ECO:0005547)
References: PMID 11598180

Complex: Adaptor complex AP-2
Complex Portal accession: CPX-2725

Adaptor complex that orchestrates the formation of membrane coats that mediate cargo selection and vesicle budding, for example by linking clathrin to the membrane surface of trans-Golgi network vesicles. AP-2 is involved in plasma membrane to endosome traffic.

Gene Ontology: vesicle-mediated transport (GO:0016192); AP-1 adaptor complex (GO:0030121); cargo adaptor activity (GO:0140312)